Rbp4, retinol binding protein 4, plasma (Rattus norvegicus)

Lipid-related gene in the LIPID MAPS Proteome Database (LMP012550). Gene ID 25703. UniProt P04916.

Synonyms: RBPA;
Alternate names: retinol-binding protein 4; RBP; PRBP; plasma retinol-binding protein;
Map Location: 1q53
Summary: may play a role in vitamin A transport [RGD, Feb 2006]
Function: Delivers retinol from the liver stores to the peripheral tissues. In plasma, the RBP-retinol complex interacts with transthyretin, this prevents its loss by filtration through the kidney glomeruli.
Similarity: Belongs to the calycin superfamily. Lipocalin family
Subcellular Location: Secreted.
Reactome pathways: Disease; Diseases associated with visual transduction; Retinoid cycle disease events; Retinoid metabolism and transport; Signal Transduction; The canonical retinoid cycle in rods (twilight vision); Visual phototransduction
GO function: protein heterodimerization activity (IDA); retinal binding (IEA); retinol binding (IDA); retinol transporter activity (IDA); transporter activity (TAS)
GO process: cardiac muscle tissue development (IEA); detection of light stimulus involved in visual perception (IEA); embryonic organ morphogenesis (IEA); embryonic retina morphogenesis in camera-type eye (IEA); embryonic skeletal system development (IEA); female genitalia morphogenesis (IEA); gluconeogenesis (IEA); glucose homeostasis (IEA); heart trabecula formation (IEA); lung development (IEA); maintenance of gastrointestinal epithelium (IEA); male gonad development (IEA); negative regulation of cardiac muscle cell proliferation (IEA); positive regulation of immunoglobulin secretion (IEA); positive regulation of insulin secretion (IEA); response to ethanol (IEP); response to insulin (IEA); response to retinoic acid (IEA); retinal metabolic process (IEA); retinol metabolic process (IDA); retinol transport (IDA); spermatogenesis (IEA); transport (TAS); urinary bladder development (IEA); uterus development (IEA); vagina development (IEA)
GO component: extracellular space (IDA); extracellular vesicular exosome (IEA); protein complex (IDA)
Domains: Calycin; Calycin-like; Lipocalin; Lipocalin family conserved site; Lipocalin, ApoD type; Lipocalin/cytosolic fatty-acid binding domain; Retinol binding protein/Purpurin